superpathway of heme b biosynthesis from uroporphyrinogen-III

Organism: Escherichia coli K-12 MG1655
Source: EcoCyc 27.1

Identifier: PWY0-1415
Pathway class: Heme b Biosynthesis
Sub-pathways: heme b biosynthesis V (aerobic); heme b biosynthesis II (oxygen-independent)
Linked pathways: ferroheme b -> ferroheme b + (2E,6E)-farnesyl diphosphate + H2O => ferroheme o + diphosphate -> heme b + hydrogen peroxide => heme d; uroporphyrinogen-III -> tetrapyrrole biosynthesis I (from glutamate)
Evidence: experimental
References: PMID 13680202, 12177321

Summary:
Heme (protoheme, heme b) is an iron-containing prosthetic group found in many essential proteins including cytochromes and heme-containing globins. It is a porphyrin member of the cyclic tetrapyrroles. It is biosynthesized as protoheme, but different derivatives of protoheme can be formed that differ in modifications to the porphyrin ring, including how it is bound to the protein, such as heme o, heme a, heme c, and heme d.

This superpathway shows the two routes of synthesis found in the facultative anaerobe E. coli. Under aerobic conditions, the transition from coproporphyrinogen III to protoporphyrinogen IX is catalyzed by the oxygen-dependent coproporphyrinogen III oxidase (EC 1.3.3.3). However, when oxygen is not available, the organism is still able to catalyze this transition, using the radical-SAM enzyme coproporphyrinogen III dehydrogenase (EC 1.3.99.22), which can catalyze the transition without the need for molecular oxygen. This enzyme, which contains an iron-sulfur cluster, is able to break SAM into L-methionine and a 5'-deoxyadenosinyl radical. This radical can attack coproporphyrinogen III and bring about the conversion to protoporphyrinogen IX.

This enzyme is found in many bacteria, but does not appear to be present in archaea or eukarya (the only reference for the enzyme in a eukaryote is in the organism Tetrahymena thermophila, but this finding is based on sequence analysis alone, and has not been verified biochemically).

Branch points within this pathway lead to biosynthesis of other important compounds such as vitamin B12 (cobalamin) (see adenosylcobalamin biosynthesis II (aerobic)), coenzyme F430 (see factor 430 biosynthesis), siroheme (see siroheme biosynthesis), heme D biosynthesis, and bacteriochlorophyll (see 3,8-divinyl-chlorophyllide a biosynthesis I (aerobic, light-dependent)).

Reactions in order:
[heme b biosynthesis V (aerobic)]
1. 4 H+ + uroporphyrinogen-III => 4 CO2 + coproporphyrinogen III (EC 4.1.1.37; UROGENDECARBOX-RXN)
   enzyme: uroporphyrinogen decarboxylase, encoded by hemE (b3997); evidence: experimental, PMID 1104578
2. coproporphyrinogen III + oxygen + 2 H+ => protoporphyrinogen IX + 2 CO2 + 2 H2O (EC 1.3.3.3; RXN0-1461)
   enzyme: coproporphyrinogen III oxidase, encoded by hemF (b2436); cofactors: Mn2+; inhibited by protoporphyrin IX; Km coproporphyrinogen III 3.1 µM, coproporphyrinogen III 2.6 µM; kcat coproporphyrinogen III 0.003 /s; evidence: experimental, PMID 12975365, 13129604. Note: The Ki for the mixed inhibition by protoporphyrin IX is 6 µM [PMID 12975365].
3. 3 ubiquinone + protoporphyrinogen IX [in] => 3 ubiquinol + protoporphyrin IX [in] (EC 1.3.5.3; RXN-21483; location: inner membrane (sensu Gram-negative Bacteria))
   enzyme: protoporphyrinogen oxidase, encoded by hemG (b3850); evidence: experimental, PMID 7916647, 788792, 20484676
4. protoporphyrin IX + Fe2+ <=> ferroheme b + 2 H+ (EC 4.98.1.1; PROTOHEMEFERROCHELAT-RXN; location: periplasmic space (sensu Gram-negative Bacteria), cytosol)
   enzyme: deferrochelatase, encoded by yfeX (b2431); evidence: experimental, PMID 19564607. Note: The Kd for hemin is 3.9 nM, and the Kd for protoporphyrin IX is 4.8 nM [PMID 19564607].
   enzyme: deferrochelatase, encoded by efeB (b1019); evidence: experimental, PMID 19564607
   enzyme: ferrochelatase, encoded by hemH (b0475); evidence: experimental, PMID 4568262, 8458858, 8056770
[heme b biosynthesis II (oxygen-independent)]
5. 2 S-adenosyl-L-methionine + coproporphyrinogen III => protoporphyrinogen IX + 2 CO2 + 2 L-methionine + 2 5'-deoxyadenosine (EC 1.3.98.3; HEMN-RXN)
   enzyme: coproporphyrinogen III dehydrogenase, encoded by hemN (b3867); cofactors: [4Fe-4S] iron-sulfur cluster; evidence: experimental, PMID 12114526, 15967800. Note: In an in vitro system, SAM, NADH and protein components of a cell-free cytoplasmic extract are required for full activity; addition of ATP, L-methionine and Mg2+ can partially subsititute for SAM [PMID 12114526].
   follows step 1
6. 3 menaquinone + protoporphyrinogen IX [in] => 3 menaquinol + protoporphyrin IX [in] (EC 1.3.5.3; RXN0-6259; location: inner membrane (sensu Gram-negative Bacteria))
   enzyme: protoporphyrinogen dehydrogenase, encoded by hemG (b3850); cofactors: FMN; Km protoporphyrinogen IX 17.3 µM, menadione 3.76 µM, protoporphyrinogen IX 7 µM; kcat menadione 0.281167 /s, protoporphyrinogen IX 0.292 /s; evidence: experimental, PMID 7916647, 788792, 365243, 19583219. Note: With fumarate as the final electron acceptor, the reaction is dependent on menaquinone as the electron carrier and is independent of cytochromes [PMID 365243].  The enzymatic activity is specific for protoporphyrinogen IX [PMID 19583219].

Genes (7): hemE, hemF, hemG, yfeX, efeB, hemH, hemN
